EC 3.4.11.2: membrane alanyl aminopeptidase (BRENDA) (part 19 of 21)
Reaction: Release of an N-terminal amino acid, Xaa-/-Yaa- from a peptide, amide or arylamide. Xaa is preferably Ala, but may be most amino acids including Pro (slow action). When a terminal hydrophobic residue is followed by a prolyl residue, the two may be released as an intact Xaa-Pro dipeptide

Stability:
- 6 M urea, no denaturation after 100 h, rapid denaturation at higher concentrations; Sus scrofa [Wachsmuth 1966a]
- resistant against several cycles of freezing and thawing; Homo sapiens [Huang 1997]

Storage:
- -20°C, purified enzyme, 6 months, loss of 50% activity; Brucella melitensis [Contreras-Rodriguez 2003]
- -30óC, at least four months, stable; Homo sapiens [Huang 1997]
- -70°C, purified enzyme, 6 months, no loss of activity; Brucella melitensis [Contreras-Rodriguez 2003]

Organic solvents:
- Acetone (35 vol.%, no denaturation after 100 h, rapid denaturation at higher concentrations); Sus scrofa [Wachsmuth 1966a]
- chloroform (saturated solution in H2O, no denaturation after 100 h, rapid denaturation at higher concentrations); Sus scrofa [Wachsmuth 1966a]
- dimethylformamide (10%, influence on Km and Vmax with various substrates); Sus scrofa [Wachsmuth 1966b]
- dimethylsulfoxide (10%, influence on Km and Vmax with various substrates); Sus scrofa [Wachsmuth 1966b]
- dioxane (20%, influence on Km and Vmax with various substrates); Sus scrofa [Wachsmuth 1966b]
- Ethanol (0-30%, influence on Km and Vmax with various substrates); Sus scrofa [Wachsmuth 1966b]
- Methanol (0-40%, influence on Km and Vmax with various substrates); Sus scrofa [Wachsmuth 1966b]
- methyl cellosolve (0-40%, influence on Km and Vmax with various substrates); Sus scrofa [Wachsmuth 1966b]
- propan-1-ol (0-15%, influence on Km and Vmax with various substrates); Sus scrofa [Wachsmuth 1966b]
- toluene (saturated solution in H2O, no denaturation after 100 h, rapid denaturation at higher concentrations); Sus scrofa [Wachsmuth 1966a]

Crystal structure:
- in complex with inhibitors [1-amino-2-(cyclohexylamino)ethyl]phosphonic acid and (1-amino-2-anilinoethyl)phosphonic acid; Neisseria meningitidis serogroup B [Weglarz-Tomczak 2016]
- in complex with the amino acids L-arginine, L-lysine, L-phenylalanine, L-tryptophan, and L-tyrosine, hanging drop vapour diffusion method; Escherichia coli [Addlagatta 2008]
- ligand-free protein and complex with bestatin at 1.5 and 1.6 A resolution, respectively. The enzyme is composed of an N-terminal beta-domain, a catalytic domain, a middle beta-domain, and a C-terminal alpha-domain. Residues E298 and Y381 located near the zinc ion, are involved in peptide cleavage. Residue M260 functions as a cushion to accept substrates with different N-terminal resiude sizes; Escherichia coli [Ito 2006]
- modeling of docking of 3-galloylamido-N-substituted-2,6-piperidinedione-N-acetamide inhibitors; Sus scrofa [Li 2007]
- selenomethionine labeled protein, to 2.05 A resolution. Enzyme is composed of the N-terminal domain I, the catalytic domain II, domain III, and the C-terminal domain IV; Neisseria meningitidis [Nocek 2007]
- to 2.0 A resolution, space group P3121; Escherichia coli [Onohara 2006]

Cloning:
- a 70 kDa fragment of the 106 kDa APN is expressed in Escherichia coli BL21-CodonPlus (DE3)/pRIL cells; Anopheles gambiae [Zhang 2008a]
- by RT-PCR, DNA and amino acid sequence determination and analysis; Aedes aegypti [Pootanakit 2003]
- DNA and amino acid sequence determination and analysis; Rattus norvegicus [Turner 2004]
- DNA and amino acid sequence determination and analysis, expression in Escherichia coli strain XL1-Blue; Novosphingobium capsulatum [Byun 2001]
- DNA and amino acid sequence determination and analysis, genomic organization and structure, phylogenetic and evolutionary analysis; Eimeria tenella [Fetterer 2005]
- DNA and amino acid sequence determination and analysis, identification of six polymorphisms e.g. C956T, G978T, G987A, and C398T, allele frequency and haplotype identification, overview; Homo sapiens [Vijgen 2004]
- DNA and amino acid sequence determination and analysis, quantitativ expression analysis in monocytes and macrophages of percardial fluid; Homo sapiens [Kehlen 2004]
- expressed in Escherichia coli; Homo sapiens, Neisseria meningitidis, Trypanosoma congolense [Mina-Osorio 2008, Weglarz-Tomczak 2013, Pillay 2013]
- expressed in Escherichia coli BL21 (DE3) cells; Escherichia coli [Addlagatta 2008]
- expressed in Escherichia coli BL21(DE3)pLysS cells; Sus scrofa [Liu 2009b]
- expressed in Escherichia coli DH10B cells (binds Cry11Aa toxin with high affinity) and in Sf21 cells (enzymatically active, has a GPI-anchor but does not bind Cry11Aa toxin); Aedes aegypti [Chen 2009]
- expressed in Escherichia coli DH5alpha and HEK-293T cells cells; Sus scrofa [Nam 2010]
- expression analysis; Homo sapiens [Lendeckel 2004, Cowburn 2006]
- expression in Escherichia coli; Escherichia coli, Brucella melitensis, Lactobacillus helveticus, Neisseria meningitidis [Onohara 2006, Contreras-Rodriguez 2006, Soeryapranata 2007, Nocek 2007]
- expression in Escherichia coli, which is more difficult for the full-length enzyme as for fragments, successfull expression of isozyme APN1 in Spodoptera frugiperda Sf9 cells using the baculovirus transfection system, but not of isozyme APN2, transient expression of isozyme APN1 on the cell surface in Sf21 cells under control of the inducible Drosophila HSP70 promoter; Plutella xylostella [Adang 2004]
- expression in Escherichia coli, with His-tag; Streptomyces sp. [Hatanaka 2007]
- expression in HEK-293 cell; Homo sapiens [Demaegdt 2006, Vanderheyden 2006]
- expression in HT-1080 cell; Homo sapiens [Miki 2007]
- expression in human embryonic kidney cell; Homo sapiens [Wulfaenger 2008]
- expression in LLC-PK1 cell; Homo sapiens [Kotlo 2007]
- expression in Sf21 insect cells; Spodoptera litura [Kaur 2007]
- expression of the enzyme in murine CMT93 cells and in transgenic mice; Homo sapiens [Wentworth 2005]
- expression of wild-type and mutant E350D in COS-7 cells; Sus scrofa [Noble 2000]
- four isozymes APN1-4, DNA and amino acid sequence determination and analysis; Trichoplusia ni [Wang 2005b]
- from a kidney library; Oryctolagus cuniculus [Turner 2004]
- from an intestinal cDNA library, the gene is localized on chromosome 15, intestinal and myeloid epithelial cells use different promoters; Homo sapiens [Turner 2004]
- gene AAP1', DNA and amino acid sequence determination and analysis, genetic structure, overview; Saccharomyces cerevisiae [Caprioglio 2004]
- gene APN3harm, DNA and amino acid sequence determination and analysis from three Cry1Ac toxin-susceptible and three Cry1Ac toxin-resistant strains, expression of wild-type and mutant enzymes in Escherichia coli, the functional recombinant enzyme can bind the Cry1Ac toxin; Helicoverpa armigera [Wang 2005a]
- gene mapping on chromosome 15q25-26, DNA and amino acid sequence analysis; Homo sapiens [Bauvois 2006]
- gene pepN, cloning from genomic DNA of strain W3110, overexpression in strain BL21(DE3), method optimization; Escherichia coli [Golich 2006]
- gene pepN, DNA and amino acid sequence determination and analysis, overvexpression; Streptomyces lividans [Butler 2004]
- isozyme BmAPN3, DNA and amino acid sequence determination and analysis; Bombyx mori [Nakanishi 2002]
- isozyme PxAPN3, DNA and amino acid sequence determination and analysis; Plutella xylostella [Nakanishi 2002]
- overexpression in tumour cells; Homo sapiens [Bauvois 2003]
- recombinant expression of His-tagged enzyme APN in Spodoptera frugiperda SF9 cells using the baculovirus transfection system, recombinant expression of pea aphid APN in Escherichia coli for the production of polyclonal antibodies; Acyrthosiphon pisum [Linz 2015]
- the gene is localized on chromosome 7; Sus scrofa [Turner 2004]
- transient expression of wild-type and mutant enzymes in COS-1 cells, as GFP-tagged proteins, and in renal carcinoma N109 cells; Homo sapiens [Alfalah 2006]
- transient expression of wild-type and mutant enzymes in murine BALB/3T3 fibroblasts, and stable expression in CL1-0 cells; Homo sapiens [Chang 2005]

Purification:
- 144fold; Brucella melitensis [Contreras-Rodriguez 2003]
- 2 isoenzymes; Rattus norvegicus [Kim 1976, Wojnarowska 1975]
- ammonium sulfate fractionation, DEAE-cellulose column chromatography, Sephacryl S-200 gel filtration, phenyl-Sepharose column chromatography, and His-Trap affinity column chromatography; Bos taurus [Migita 2006]
- by ammonium sulfate fractionation, ion exchange chromatography and gel filtration; Streptomyces lividans [Butler 2004]
- by preparation of brush border membrane vesicles and wheat germ agglutinin affinity chromatography; Heliothis virescens [Adang 2004]
- by preparation of brush border membrane vesicles from whole larvae, anion exchange and hydrophobic interaction chromatography, or separation by affinity binding to Cry1Ac toxin; Manduca sexta [Adang 2004]
- chromatography columns like DEAE cellulose, Q-sepharose and butyl toyopearl, gel filtration; Escherichia coli [Bhosale 2010]
- cobalt-affinity resin chromatography; Escherichia coli [Addlagatta 2008]
- HiTrap Ni2+-chelating HP column chromatography; Anopheles gambiae [Zhang 2008a]
- native APN96 from midgut brush border membranes to homogeneity by solubilization with Triton X-100, ion exchange chromatography, and 2 steps of gel filtration; Bombyx mori [Shitomi 2006]
- native enzyme 340fold from midgut gland by acetone extraction, ammonium sulfate fractionation, ion exchange chromatography, isoelectric focusing, and hydrophobic interaction chromatography; Mizuhopecten yessoensis [Umetsu 2003]
- native enzyme 365fold from leaves by ammonium sulfate fractionation, ion exchange chromatography, hydrophobic interaction chromatography, hydroxyapatite chromatography, again ion exchange chromatography, and gel filtration; Cucumis sativus [Yamauchi 2001]
- native enzyme 659fold from skeletal muscle by ammonium sulfate fractionation, anion exchange chromatography, hydroxyapatite chromatography, hydrophobic interaction chromatography, and zinc affinity chromatography; Bos taurus [Migita 2006]
- native enzyme 839fold from intestine to homogeneity by ion exchange chromatography, gel filtration, hydrophobic interaction chromatography, and affinity chromatography; Gallus gallus [Jamadar 2003]
- native enzyme from brush border membrane vesicles; Manduca sexta [Stephens 2004]
- native enzyme from culture broth supernatant by ultrafiltration, ion exchange chromatography, and gel filtration; Novosphingobium capsulatum [Byun 2001]
- native enzyme from kidney and from small intestine, the kidney brush border enzyme is purified by proteinase treatment or detergent solubilization and chromatographical steps, e.g. affinity chromatography on a 4-acetamido-4'-isothiocyanostilbene-2,2'-disulfonate resin followed by a concanavalin A resin, the small intestinal enzyme is purified by immunoadsorbent chromatography; Sus scrofa [Turner 2004]
- native enzyme from oocysts by Triton X-100 solubilization, anion exchange chromatography, dialysis, and gel filtration; Eimeria tenella [Fetterer 2005]
- native enzyme partially from rat kidney by gel filtration; Rattus norvegicus [Shibata 2016]
- native L,(L/D)-aminopeptidase 700fold from serum to homogeneity in 4 chromatographic steps; Cavia porcellus [Krstanovic 2006]
- Ni-NTA column chromatography and Sephadex G25 gel filtration; Aedes aegypti [Chen 2009]
- partially by preparation of brush border membrane vesicles from whole larvae; Plutella xylostella [Adang 2004]
- partially, subcellular fractionation; Rattus norvegicus [Gasparello-Clemente 2003]
- recombinant enzyme 3.8fold from overexpressing strain BL21(DE3) by anion exchange chromatography; Escherichia coli [Golich 2006]
- recombinant enzyme, solubilization by N-lauryl sarcosine; Spodoptera litura [Kaur 2007]
- recombinant His-tagged enzyme APN from Spodoptera frugiperda SF9 cells by nickel affinity chromatography; Acyrthosiphon pisum [Linz 2015]
- separation by affinity binding of brush border membrane vesicle enzyme to Cry1Ac toxin; Bombyx mori [Adang 2004]
- to homogeneity; Tenebrio molitor [Adang 2004]

Application:
- analysis (detection of Pseudomonas aeruginosa based on chromogenic aminopeptidase N substrate 7-N-(beta-alanyl)amino-1-pentylphenoxazin-3-one with low degree of diffusion in nutrient media and a bright red colour of the product); Pseudomonas aeruginosa [Flipo 2007]
- analysis (synthesis of chromogenic selective beta-alanyl aminopeptidase substrates, producing colored bacterial colonies with Pseudomonas aeruginosa and Serratia marcescens, which is enhanced after 48 h of incubation. The compounds display sensitivity to a wider range of Pseudomonas aeruginosa strains tested); Pseudomonas aeruginosa [Bedernjak 2016]
- diagnostics (aminopeptidase N is a diagnostic marker for hepatocellular carcinoma using canalicular immunostaining); Homo sapiens [Roecken 2005]
- diagnostics (determination of AlaAp content or its enzymatic activity in microvesicular and exosomal fractions of urine is an early and predictive biomarker of renal dysfunction in cisplatin-induced nephrotoxicity. Nephrotoxic effect of cisplatin over tubular epithelia can be assessed independently of creatinine status or diuresis, overview. It might also be a very useful marker in pathologies where evaluation of early tubular damage takes relevance); Rattus norvegicus [Quesada 2017]
- diagnostics (the enzyme in urine might a marker of chronic alcohol abuse); Homo sapiens [Taracha 2004]
- diagnostics (the enzyme is used as a routine marker for myelomonocytic cells in hematopoietic malignant disorders); Homo sapiens [Alfalah 2006]
- diagnostics (the enzyme might be a valuable histological marker for prostate cancer); Homo sapiens [Turner 2004]
- drug development (aminopeptidase N is a target for development of specific inhibitors); Homo sapiens [Xu 2005]
- drug development (the membrane alanyl aminopeptidase is a target to modulate keratinocyte growth and differentiation); Homo sapiens [Thielitz 2004]
- medicine (Bacillus thuringiensis Cry1Ab toxin binds to cadherin through loops 2 and 3 of domain II promoting the formation of the pre-pore inducing some structural changes, then the pre-pore interacts with aminopeptidese N through beta-16 of domain III promoting membrane insertion of the toxin and cell death); Manduca sexta [Gomez 2006]
- medicine (CD13 is a crucial mediator of galectin-3-induced angiogenesis in endothelial cells); Mus musculus, Homo sapiens [Yang 2007]
- medicine (CD13 may be an important target for molecular therapy of early stage acute B-cell leukemia); Homo sapiens [Saxena 2010]
- medicine (aminopeptidase N and dipeptidyl peptidase IV have a functional role in sebaceous gland and their inhibition may affect Acne vulgaris pathogenesis); Homo sapiens [Thielitz 2007]
- medicine (aminopeptidase N-null mice develop normally without physiological alterations and can undergo physiological angiogenesis but show a severely impaired angiogenic response under pathological conditions); Mus musculus [Rangel 2007]
- medicine (anti-CD13 monoclonal antibodies induce homotypic aggregation of monocytic U-937 cells, independently of their effect on enzymatic activity. The induction is related to binding to a specific site on the Cd13 molecule and independent of integrins. During homotypic aggregation, CD13 actively redistributes to the zones of cell-cell contact); Homo sapiens [Mina-Osorio 2006b]
- medicine (asparagine-glycine-asparagine-targeted liposomal doxorubicin binds specifically to cells expressing the enzyme. Upon binding, the drug is internalized through the endosomal pathway. In mice bearing human prostate cancer xeongrafts, significant growth inhibition of tumors is observed upon treatment with asparagine-glycine-asparagine-targeted liposomal doxorubicin); Homo sapiens [Garde 2007]
- medicine (daily intraperitoneal administration of bestatin after inoculation of ovarian cancer cells results in a decrease of peritoneal dissemination and in prologed survival of animals); Mus musculus [Terauchi 2007]
- medicine (enzyme is a target for inhibitor design); Sus scrofa [Grembecka 2003]
- medicine (enzyme is immunogenic in humans. Use as a diagnostic antigen in an ELISA using sera from patiens with acute and chronic brucellosis. The assay shows 100% specificity and 100% sensitivity and no cross-reaction to crude extracts from Rhizobium tropici, Ochrobactrum anthropi, Yersinia enterocolitica, or Escherichia coli); Brucella melitensis [Contreras-Rodriguez 2006]
- medicine (exposure of blood basophils from patients allergic to grass pollen, birch pollen, or house dust mites to their respective allergen results in up-regulation of CD13 in all sensitized individual, whereas in healthy controls no increase is seen. Increase in CD13 requires extracellular calcium and is counteracted by preincubation of cells with staurosporin or LY294002); Homo sapiens [Sonneck 2008]
- medicine (in peritoneal metastasis model using nude mice, combination treatment with paclitaxel and bestatin causes a synergistic increase of survival time); Mus musculus [Yamashita 2007]
- medicine (inhibition of CD13 by ubenimex enhances the effectiveness of radiotherapy, with ubenimex acting as a radiosensitizer both in vitro and in vivo); Homo sapiens [Tsukamoto 2008]
- medicine (inhibition of enzyme in angiotensin type 1 receptor-blocked rats augments the natriuretic response to angiotensin III); Rattus norvegicus [Padia 2007]
- medicine (intraembryonic aorta-gonads-mesonephros derived stromal cells strongly express aminopeptidase N/CD13. Enzymatic activity decreases temporarily after irradiation injury, then increases to higher level 4 h after irradiation and returns to the pre-irradiation level 24-48 h after the irradiation); Mus musculus [Zhu 2007]

References:
[Huang 1997] Huang, K.; Takahara, S.; Kinouchi, T.; Takeyama, M.; Ishida, T.; Ueyama, H.; Nishi, K.; Ohkubo, I. Alanyl aminopeptidase from human seminal plasma: purification, characterization, and immunohistochemical localization in the male genital tract (1997), J. Biochem., 122, 779-787.
[Wachsmuth 1966a] Wachsmuth, E.D.; Fritze, I.; Pfleiderer, G. An aminopeptidase occurring in pig kidney. I. An improved method of preparation. Physical and enzymic properties (1966), Biochemistry, 5, 169-174.
[Kim 1976] Kim, Y.S.; Brophy, E.J. Rat intestinal brush border membrane peptidases. I. Solubilization, purification, and physicochemical properties of two different forms of the enzyme (1976), J. Biol. Chem., 251, 3199-3205.
[Wachsmuth 1966b] Wachsmuth, E.D.; Fritze, I.; Pfleiderer, G. An aminopeptidase occurring in pig kidney. II. A study on the mechanism of the hydrolysis (1966), Biochemistry, 5, 175-182.
[Wojnarowska 1975] Wojnarowska, F.; Gray, G.M. Intestinal surface peptide hydrolases: identification and characterization of three enzymes from rat brush border (1975), Biochim. Biophys. Acta, 403, 147-160.
[Noble 2000] Noble, F.; Luciani, N.; Da Nacimento, S.; Lai-Kuen, R.; Bischoff, L.; Chen, H.; Fournie-Zaluski, M.C.; Roques, B.P. Binding propeties of a highly potent and selecive iodinated aminopeptidase N inhibitor appropriate for radioautography (2000), FEBS Lett., 467, 81-86.
[Nakanishi 2002] Nakanishi, K.; Yaoi, K.; Nagino, Y.; Hara, H.; Kitami, M.; Atsumi, S.; Miura, N.; Sato, R. Aminopeptidase N isoforms from the midgut of Bombyx mori and Plutella xylostella - their classification and the factors that determine their binding specificity to Bacillus thuringiensis Cry1A toxin (2002), FEBS Lett., 519, 215-220.
[Contreras-Rodriguez 2003] Contreras-Rodriguez, A.; Ramirez-Zavala, B.; Contreras, A.; Schurig, G.G.; Sriranganathan, N.; Lopez-Merino, A. Purification and characterization of an immunogenic aminopeptidase of Brucella melitensis (2003), Infect. Immun., 71, 5238-5244.
[Pootanakit 2003] Pootanakit, K.; Angsuthanasombat, C.; Panyim, S. Identification of two isoforms of aminopeptidase N in Aedes aegypti larval midgut (2003), J. Biochem. Mol. Biol., 36, 508-513.
[Byun 2001] Byun, T; Tang, M.; Sloma, A.; Brown, K.M.; Marumoto, C.; Fujii, M.; Blinkovsky, A.M. Aminopeptidase from Sphingomonas capsulata (2001), J. Biol. Chem., 276, 17902-17907.
[Grembecka 2003] Grembecka, J.; Mucha, A.; Cierpicki, T.; Kafarski, P. The most potent organophosphorus inhibitors of leucine aminopeptidase. Structure-based design, chemistry, and activity (2003), J. Med. Chem., 46, 2641-2655.
[Bauvois 2003] Bauvois, B.; Puiffe, M.L.; Bongui, J.B.; Paillat, S.; Monneret, C.; Dauzonne, D. Synthesis and biological evaluation of novel flavone-8-acetic acid derivatives as reversible inhibitors of aminopeptidase N/CD13 (2003), J. Med. Chem., 46, 3900-3913.
[Taracha 2004] Taracha, E.; Habrat, B.; Lehner, M.; Wislowska, A.; Woronowicz, B.T.; Bogulas, M.; Charewicz, J.; Markuszewski, C.; Plaznik, A. Alanine aminopeptidase activity in urine: a new marker of chronic alcohol abuse? (2004), Alcohol. Clin. Exp. Res., 28, 729-735.
[Lendeckel 2004] Lendeckel, U.; Bukowska, A.; Laettig, J.H.; Brandt, W. Alanyl-aminopeptidases in human T cells. Structures and functions (2004), Aminopeptidases in Biology and Disease (Hooper, N. M. ; Lendechel, U. , eds. ), 2, 201-227.
[Thielitz 2004] Thielitz, A.; Bukowska, A.; Wolke, C.; Vetter, R.; Lendeckel, U.; Wrenger, S.; Hashimoto, Y.; Ansorge, S.; Gollnick, H.; Reinhold, D. Identification of extra- and intracellular alanyl aminopeptidases as new targets to modulate keratinocyte growth and differentiation (2004), Biochem. Biophys. Res. Commun., 321, 795-801.
[Yamauchi 2001] Yamauchi, Y.; Ejiri, Y.; Tanaka, K. Purification of an aminopeptidase preferentially releasing N-terminal alanine from cucumber leaves and its identification as a plant aminopeptidase N (2001), Biosci. Biotechnol. Biochem., 65, 2802-2805.
[Migita 2006] Migita, K.; Nishimura, T. Purification and characterization of a Cl--activated aminopeptidase from bovine skeletal muscle (2006), Biosci. Biotechnol. Biochem., 70, 1110-1117.
[Umetsu 2003] Umetsu, H.; Arai, M.; Ota, T.; Kudo, R.; Sugiura, H.; Ishiyama, H.; Sasaki, K. Purification and properties of an aminopeptidase from the mid-gut gland of scallop (Patinopecten yessoensis) (2003), Comp. Biochem. Physiol. B, 136B, 935-942.
[Xu 2005] Xu, W.; Li, Q. Progress in the development of aminopeptidase N (APN/CD13) inhibitors (2005), Curr. Med. Chem., 5, 281-301.
[Stephens 2004] Stephens, E.; Sugars, J.; Maslen, S.L.; Williams, D.H.; Packman, L.C.; Ellar, D.J. The N-linked oligosaccharides of aminopeptidase N from Manduca sexta: site localization and identification of novel N-glycan structures (2004), Eur. J. Biochem., 271, 4241-4258.
[Wang 2005a] Wang, G.R.; Liang, G.M.; Wu, K.M.; Guo, Y.Y. Gene cloning and sequencing of aminopeptidase N3, a putative receptor for Bacillus thuringiensis insecticidal Cry1Ac toxin in Helicoverpa armigera (Lepidoptera: Noctuidae) (2005), Eur. J. Entomol., 102, 13-19.
[Caprioglio 2004] Caprioglio, D.R. Yeast aminopeptidases Ape2, Aap1' and Yin7 (2004), Handbook of Proteolytic Enzymes (Barrett, J. ; Rawlings, N. D. ; Woessner, J. F. , eds), 1, 316-318.
[Turner 2004] Turner, A.J. Membrane alanyl aminopeptidase (2004), Handbook of Proteolytic Enzymes (Barrett, J. ; Rawlings, N. D. ; Woessner, J. F. , eds. ), 1, 289-294.
[Adang 2004] Adang, M.J. Insect aminopeptidase N (2004), Handbook of Proteolytic Enzymes (Barrett, J. ; Rawlings, N. D. ; Woessner, J. F. , eds. ), 1, 296-299.
[Butler 2004] Butler, M.J. Aminopeptidase N (Streptomyces lividans) (2004), Handbook of Proteolytic Enzymes (Barrett, J. ; Rawlings, N. D. ; Woessner, J. F. , eds. ), 1, 322-323.
[Wang 2005b] Wang, P.; Zhang, X.; Zhang, J. Molecular characterization of four midgut aminopeptidase N isozymes from the cabbage looper, Trichoplusia ni (2005), Insect Biochem. Mol. Biol., 35, 611-620.
[Chang 2005] Chang, Y.W.; Chen, S.C.; Cheng, E.C.; Ko, Y.P.; Lin, Y.C.; Kao, Y.R.; Tsay, Y.G.; Yang, P.C.; Wu, C.W.; Roffler, S.R. CD13 (aminopeptidase N) can associate with tumor-associated antigen L6 and enhance the motility of human lung cancer cells (2005), Int. J. Cancer, 116, 243-252.
[Vijgen 2004] Vijgen, L.; Keyaerts, E.; Zlateva, K.; Van Ranst, M. Identification of six new polymorphisms in the human coronavirus 229E receptor gene (aminopeptidase N/CD13) (2004), Int. J. Infect. Dis., 8, 217-222.
[Kehlen 2004] Kehlen, A.; Geisler, M.; Olsen, J.; Sablotzki, A.; Langner, J.; Riemann, D. IL-10 and TGF-beta differ in their regulation of aminopeptidase N/CD13 expression in monocytes (2004), Int. J. Mol. Med., 13, 877-882.
[Shitomi 2006] Shitomi, Y.; Hayakawa, T.; Hossain, D.M.; Higuchi, M.; Miyamoto, K.; Nakanishi, K.; Sato, R.; Hori, H. A novel 96-kDa aminopeptidase localized on epithelial cell membranes of Bombyx mori midgut, which binds to Cry1Ac toxin of Bacillus thuringiensis (2006), J. Biochem., 139, 223-233.
[Alfalah 2006] Alfalah, M.; Krahn, M.P.; Wetzel, G.; von Horsten, S.; Wolke, C.; Hooper, N.; Kalinski, T.; Krueger, S.; Naim, H.Y.; Lendeckel, U. A mutation in aminopeptidase N (CD13) isolated from a patient suffering from leukemia leads to an arrest in the endoplasmic reticulum (2006), J. Biol. Chem., 281, 11894-11900.
[Cowburn 2006] Cowburn, A.S.; Sobolewski, A.; Reed, B.J.; Deighton, J.; Murray, J.; Cadwallader, K.A.; Bradley, J.R.; Chilvers, E.R. Aminopeptidase N (CD13) regulates tumor necrosis factor-alpha-induced apoptosis in human neutrophils (2006), J. Biol. Chem., 281, 12458-12467.
[Roecken 2005] Roecken, C.; Licht, J.; Roessner, A.; Carl-McGrath, S. Canalicular immunostaining of aminopeptidase N (CD13) as a diagnostic marker for hepatocellular carcinoma (2005), J. Clin. Pathol., 58, 1069-1075.
[Jamadar 2003] Jamadar, V.K.; Jamdar, S.N.; Dandekar, S.P.; Harikumar, P. Purification and characterization of aminopeptidase from chicken intestine (2003), J. Food Sci., 68, 438-443.
[Fetterer 2005] Fetterer, R.H.; Miska, K.B.; Barfield, R.C. Partial purification and characterization of an aminopeptidase from Eimeria tenella (2005), J. Parasitol., 91, 1280-1286.
[Bauvois 2006] Bauvois, B.; Dauzonne, D. Aminopeptidase-N/CD13 (EC 3.4.11.2) inhibitors: chemistry, biological evaluations, and therapeutic prospects (2006), Med. Res. Rev., 26, 88-130.
[Gasparello-Clemente 2003] Gasparello-Clemente, E.; Casis, L.; Varona, A.; Gil, J.; Irazusta, J.; Silveira, P.F. Aminopeptidases in visceral organs during alterations in body fluid volume and osmolality (2003), Peptides, 24, 1367-1372.
[Krstanovic 2006] Krstanovic, M.; Brgles, M.; Halassy, B.; Frkanec, R.; Vrdoljak, A.; Branovic, K.; Tomasic, J.; Benedetti, F. Purification and characterization of L,(L/D)-aminopeptidase from guinea pig serum (2006), Prep. Biochem. Biotechnol., 36, 175-195.
[Golich 2006] Golich, F.C.; Han, M.; Crowder, M.W. Over-expression, purification, and characterization of aminopeptidase N from Escherichia coli (2006), Protein Expr. Purif., 47, 634-639.
[Wentworth 2005] Wentworth, D.E.; Tresnan, D.B.; Turner, B.C.; Lerman, I.R.; Bullis, B.; Hemmila, E.M.; Levis, R.; Shapiro, L.H.; Holmes, K.V. Cells of human aminopeptidase N (CD13) transgenic mice are infected by human coronavirus-229E in vitro, but not in vivo (2005), Virology, 335, 185-197.
[Thielitz 2007] Thielitz, A.; Reinhold, D.; Vetter, R.; Bank, U.; Helmuth, M.; Hartig, R.; Wrenger, S.; Wiswedel, I.; Lendeckel, U.; Kaehne, T.; Neubert, K.; Faust, J.; Zouboulis, C.C.; Ansorge, S.; Gollnick, H. Inhibitors of dipeptidyl peptidase IV and aminopeptidase N target major pathogenetic steps in acne initiation (2007), J. Invest. Dermatol., 127, 1042-1051.
[Flipo 2007] Flipo, M.; Beghyn, T.; Leroux, V.; Florent, I.; Deprez, B.P.; Deprez-Poulain, R.F. Novel selective inhibitors of the zinc plasmodial aminopeptidase PfA-M1 as potential antimalarial agents (2007), J. Med. Chem., 50, 1322-1334.
[Onohara 2006] Onohara, Y.; Nakajima, Y.; Ito, K.; Xu, Y.; Nakashima, K.; Ito, T.; Yoshimoto, T. Crystallization and preliminary X-ray characterization of aminopeptidase N from Escherichia coli (2006), Acta Crystallogr. Sect. F, 62, 699-701.
[Kotlo 2007] Kotlo, K.; Shukla, S.; Tawar, U.; Skidgel, R.A.; Danziger, R.S. Aminopeptidase N reduces basolateral Na+ -K+ -ATPase in proximal tubule cells (2007), Am. J. Physiol. Renal Physiol., 293, F1047-F1053.
[Garde 2007] Garde, S.V.; Forte, A.J.; Ge, M.; Lepekhin, E.A.; Panchal, C.J.; Rabbani, S.A.; Wu, J.J. Binding and internalization of NGR-peptide-targeted liposomal doxorubicin (TVT-DOX) in CD13-expressing cells and its antitumor effects (2007), Anticancer Drugs, 18, 1189-1200.
[Hatanaka 2007] Hatanaka, T.; Arima, J.; Uraji, M.; Uesugi, Y.; Iwabuchi, M. Characterization, cloning, sequencing, and expression of an aminopeptidase N from Streptomyces sp. TH-4 (2007), Appl. Microbiol. Biotechnol., 74, 347-356.
[Yang 2007] Yang, E.; Shim, J.S.; Woo, H.J.; Kim, K.W.; Kwon, H.J. Aminopeptidase N/CD13 induces angiogenesis through interaction with a pro-angiogenic protein, galectin-3 (2007), Biochem. Biophys. Res. Commun., 363, 336-341.
[Li 2007] Li, Q.; Fang, H.; Xu, W. Novel 3-galloylamido-N-substituted-2,6-piperidinedione-N-acetamide peptidomimetics as metalloproteinase inhibitors (2007), Bioorg. Med. Chem. Lett., 17, 2935-2938.
[Terauchi 2007] Terauchi, M.; Kajiyama, H.; Shibata, K.; Ino, K.; Nawa, A.; Mizutani, S.; Kikkawa, F. Inhibition of APN/CD13 leads to suppressed progressive potential in ovarian carcinoma cells (2007), BMC Cancer, 7, 140.
[Tsukamoto 2008] Tsukamoto, H.; Shibata, K.; Kajiyama, H.; Terauchi, M.; Nawa, A.; Kikkawa, F. Aminopeptidase N (APN)/CD13 inhibitor, Ubenimex, enhances radiation sensitivity in human cervical cancer (2008), BMC Cancer, 8, 74.
[Demaegdt 2006] Demaegdt, H.; Lenaerts, P.J.; Swales, J.; De Backer, J.P.; Laeremans, H.; Le, M.T.; Kersemans, K.; Vogel, L.K.; Michotte, Y.; Vanderheyden, P.; Vauquelin, G. Angiotensin AT4 receptor ligand interaction with cystinyl aminopeptidase and aminopeptidase N: [125I]angiotensin IV only binds to the cystinyl aminopeptidase apo-enzyme (2006), Eur. J. Pharmacol., 546, 19-27.
[Contreras-Rodriguez 2006] Contreras-Rodriguez, A.; Seleem, M.N.; Schurig, G.G.; Sriranganathan, N.; Boyle, S.M.; Lopez-Merino, A. Cloning, expression and characterization of immunogenic aminopeptidase N from Brucella melitensis (2006), FEMS Immunol. Med. Microbiol., 48, 252-256.
[Vanderheyden 2006] Vanderheyden, P.M.; Demaegdt, H.; Swales, J.; Lenaerts, P.J.; De Backer, J.P.; Vogel, L.K.; Vauquelin, G. Synergistic inhibition of the enzymatic activity of aminopeptidase N by divalent metal ion chelators (2006), Fundam. Clin. Pharmacol., 20, 613-619.
[Padia 2007] Padia, S.H.; Kemp, B.A.; Howell, N.L.; Siragy, H.M.; Fournie-Zaluski, M.C.; Roques, B.P.; Carey, R.M. Intrarenal aminopeptidase N inhibition augments natriuretic responses to angiotensin III in angiotensin type 1 receptor-blocked rats (2007), Hypertension, 49, 625-630.
[Soeryapranata 2007] Soeryapranata, E.; Powers, J.R.; Unlu, G. Cloning and characterization of debittering peptidases, PepE, PepO, PepO2, PepO3, and PepN, of Lactobacillus helveticus WSU19 (2007), Int. Dairy J., 17, 1096-1106.
[Yamashita 2007] Yamashita, M.; Kajiyama, H.; Terauchi, M.; Shibata, K.; Ino, K.; Nawa, A.; Mizutani, S.; Kikkawa, F. Involvement of aminopeptidase N in enhanced chemosensitivity to paclitaxel in ovarian carcinoma in vitro and in vivo (2007), Int. J. Cancer, 120, 2243-2250.
[Sonneck 2008] Sonneck, K.; Baumgartner, C.; Rebuzzi, L.; Marth, K.; Chen, K.W.; Hauswirth, A.W.; Florian, S.; Vrtala, S.; Buehring, H.J.; Valenta, R.; Valent, P. Recombinant allergens promote expression of aminopeptidase-N (CD13) on basophils in allergic patients (2008), Int. J. Immunopathol. Pharmacol., 21, 11-21.
[Ito 2006] Ito, K.; Nakajima, Y.; Onohara, Y.; Takeo, M.; Nakashima, K.; Matsubara, F.; Ito, T.; Yoshimoto, T. Crystal structure of aminopeptidase N (proteobacteria alanyl aminopeptidase) from Escherichia coli and conformational change of methionine 260 involved in substrate recognition (2006), J. Biol. Chem., 281, 33664-33676.
[Gomez 2006] Gomez, I.; Arenas, I.; Benitez, I.; Miranda-Rios, J.; Becerril, B.; Grande, R.; Almagro, J.C.; Bravo, A.; Soberon, M. Specific epitopes of domains II and III of Bacillus thuringiensis Cry1Ab toxin involved in the sequential interaction with cadherin and aminopeptidase-N receptors in Manduca sexta (2006), J. Biol. Chem., 281, 34032-34039.
[Miki 2007] Miki, T.; Takegami, Y.; Okawa, K.; Muraguchi, T.; Noda, M.; Takahashi, C. The reversion-inducing cysteine-rich protein with Kazal motifs (RECK) interacts with membrane type 1 matrix metalloproteinase and CD13/aminopeptidase N and modulates their endocytic pathways (2007), J. Biol. Chem., 282, 12341-12352.
[Zhu 2007] Zhu, Y.; Huang, L.; Luo, X.; Sun, H.; Ran, D.; Zhang, K.; Zheng, M.; Zhou, K.; Liu, W. Irradiation injury temporarily induces enhancement of APN/CD13 peptidase activity on aorta-gonads-mesonephros (AGM)-derived stromal cells (2007), J. Huazhong Univ. Sci. Technol. Med. Sci., 27, 145-148.
[Mina-Osorio 2006b] Mina-Osorio, P.; Shapiro, L.H.; Ortega, E. CD13 in cell adhesion: aminopeptidase N (CD13) mediates homotypic aggregation of monocytic cells (2006), J. Leukoc. Biol., 79, 719-730.
[Wulfaenger 2008] Wulfaenger, J.; Niedling, S.; Riemann, D.; Seliger, B. Aminopeptidase N (APN)/CD13-dependent CXCR4 downregulation is associated with diminished cell migration, proliferation and invasion (2008), Mol. Membr. Biol., 25, 72-82.
[Rangel 2007] Rangel, R.; Sun, Y.; Guzman-Rojas, L.; Ozawa, M.G.; Sun, J.; Giordano, R.J.; Van Pelt, C.S.; Tinkey, P.T.; Behringer, R.R.; Sidman, R.L.; Arap, W.; Pasqualini, R. Impaired angiogenesis in aminopeptidase N-null mice (2007), Proc. Natl. Acad. Sci. USA, 104, 4588-4593.
[Kaur 2007] Kaur, R.; Agrawal, N.; Bhatnagar, R. Purification and characterization of aminopeptidase N from Spodoptera litura expressed in Sf21 insect cells (2007), Protein Expr. Purif., 54, 267-274.
[Nocek 2007] Nocek, B.; Mulligan, R.; Bargassa, M.; Collart, F.; Joachimiak, A. Crystal structure of aminopeptidase N from human pathogen Neisseria meningitidis (2007), Proteins Struct. Funct. Bioinform., 70, 273-279.
[Zhang 2008a] Zhang, R.; Hua, G.; Andacht, T.M.; Adang, M.J. A 106-kDa aminopeptidase is a putative receptor for Bacillus thuringiensis Cry11Ba toxin in the mosquito Anopheles gambiae (2008), Biochemistry, 47, 11263-11272.
[Addlagatta 2008] Addlagatta, A.; Gay, L.; Matthews, B.W. Structural basis for the unusual specificity of Escherichia coli aminopeptidase N (2008), Biochemistry, 47, 5303-5311.
[Mina-Osorio 2008] Mina-Osorio, P. The moonlighting enzyme CD13: old and new functions to target (2008), Trends Mol. Med., 14, 361-371.
[Bhosale 2010] Bhosale, M.; Pande, S.; Kumar, A.; Kairamkonda, S.; Nandi, D. Characterization of two M17 family members in Escherichia coli, Peptidase A and Peptidase B (2010), Biochem. Biophys. Res. Commun., 395, 76-81.
[Saxena 2010] Saxena, A.; Rai, A.; Raina, V.; Seth, T.; Mitra, D.K. Expression of CD13/aminopeptidase N in precursor B-cell leukemia: role in growth regulation of B cells (2010), Cancer Immunol. Immunother., 59, 125-135.
[Chen 2009] Chen, J.; Aimanova, K.G.; Pan, S.; Gill, S.S. Identification and characterization of Aedes aegypti aminopeptidase N as a putative receptor of Bacillus thuringiensis Cry11A toxin (2009), Insect Biochem. Mol. Biol., 39, 688-696.
[Liu 2009b] Liu, B.; Li, G.; Sui, X.; Yin, J.; Wang, H.; Ren, X. Expression and functional analysis of porcine aminopeptidase N produced in prokaryotic expression system (2009), J. Biotechnol., 141, 91-96.
[Nam 2010] Nam, E.; Lee, C. Contribution of the porcine aminopeptidase N (CD13) receptor density to porcine epidemic diarrhea virus infection (2010), Vet. Microbiol., 144, 41-50.
[Weglarz-Tomczak 2013] Weglarz-Tomczak, E.; Poreba, M.; Byzia, A.; Berlicki, L.; Nocek, B.; Mulligan, R.; Joachimiak, A.; Drag, M.; Mucha, A. An integrated approach to the ligand binding specificity of Neisseria meningitidis M1 alanine aminopeptidase by fluorogenic substrate profiling, inhibitory studies and molecular modeling (2013), Biochimie, 95, 419-428.
[Pillay 2013] Pillay, D.; Boulange, A.F.; Coustou, V.; Baltz, T.; Coetzer, T.H. Recombinant expression and biochemical characterisation of two alanyl aminopeptidases of Trypanosoma congolense (2013), Exp. Parasitol., 135, 675-684.
[Shibata 2016] Shibata, M.; Koike, M.; Kusumi, S.; Sato, N.; Uchiyama, Y. A specific tripeptidyl substrate for tripeptidyl peptidase activity is effectively hydrolyzed by alanyl aminopeptidase/aminopeptidase N/CD13 in the rat kidney (2016), Arch. Histol. Cytol., 76, 1-8 .
[Weglarz-Tomczak 2016] Weglarz-Tomczak, E.; Berlicki, L.; Pawelczak, M.; Nocek, B.; Joachimiak, A.; Mucha, A. A structural insight into the P1S1 binding mode of diaminoethylphosphonic and phosphinic acids, selective inhibitors of alanine aminopeptidases (2016), Eur. J. Med. Chem., 117, 187-196 .
[Bedernjak 2016] Bedernjak, A.F.; Zaytsev, A.V.; Babolat, M.; Cellier, M.; James, A.L.; Orenga, S.; Perry, J.D.; Groundwater, P.W.; Anderson, R.J. Synthesis and evaluation of novel 7- and 8-aminophenoxazinones for the detection of beta-alanine aminopeptidase activity and the reliable identification of Pseudomonas aeruginosa in clinical samples (2016), J. Med. Chem., 59, 4476-4487 .
[Linz 2015] Linz, L.B.; Liu, S.; Chougule, N.P.; Bonning, B.C. In vitro evidence supports membrane alanyl aminopeptidase N as a receptor for a plant virus in the pea aphid vector (2015), J. Virol., 89, 11203-11212 .
[Quesada 2017] Quesada, A.; Segarra, A.B.; Montoro-Molina, S.; de Gracia, M.D.; Osuna, A.; O'Valle, F.; Gomez-Guzman, M.; Vargas, F.; Wangensteen, R. Glutamyl aminopeptidase in microvesicular and exosomal fractions of urine is related with renal dysfunction in cisplatin-treated rats (2017), PLoS ONE, 12, e0175462 .